Mitochondrial gene expression
Organism: Homo sapiens. WikiPathways WP391.
Classified as: mitochondrial transcription pathway

Numerous nuclear-encoded genes co-ordinate the expression of genes encoded on the mitochondrial genome.

How the pathway is wired:
- PPRC1 -> NRF1
- cAMP -> PKA
- PKA -> CREB1
- CREB1 -> PPARGC1A
- PPARGC1A -> NRF1
- PPARGC1A -> GABPA
- PPARGC1A -> GABPB2 (GABPB1)
- PPARGC1A -> ESRRA
- PPARGC1B -> NRF1
- TFB1M is linked to TFAM
- TFAM is linked to TFB2M
- TFAM is linked to POLRMT
- Ca²⁺ -> CAMK4
- Ca²⁺ -> PPP3CA
- CAMK4 -> CREB1
- PPP3CA -> PPARGC1A
- MYEF2 -> PPARGC1A

Also drawn, without a connecting line: HCFC1; MTERFD1 (MTERF3); SP1; cGMP

Members (19): TFAM, HCFC1, TFB1M, TFB2M, PPRC1, MTERF3, MTERF1, GABPA, POLRMT, ESRRA, NRF1, GABPB1, SP1, PPARGC1A, PPARGC1B, MYEF2, CAMK4, CREB1, PPP3CA

Compounds: cGMP, cAMP, Ca²⁺

References:
- Scarpulla RC (2008) Transcriptional paradigms in mammalian mitochondrial biogenesis and function. Physiol Rev. PMID 18391175